TARBP2 (TAR (HIV-1) RNA binding protein 2)
Signalling relations curated in SPIKE. Organism: Homo sapiens.

- Member of: RISC (complex)
- Upstream: ERK activates (+) TARBP2 by phosphorylation [Paroo 2009, PMID 19804757]
- Upstream: NF-Y activates (+) TARBP2 by transcription regulation [Bannwarth 2006, PMID 16343534]
- Interacts with: TRAF4 (IP) [PMID 16189514]; NF2 (IP) [PMID 16189514]; RBM14 (IP) [PMID 16713569]; AGO2 (IP) [PMID 16424907]; DICER1 (Y2H) [PMID 16424907, 17145710]; PRKRA (IP) [PMID 16424907]